EC 1.1.1.103: L-threonine 3-dehydrogenase (BRENDA) (part 1 of 3)
Reaction: L-threonine + NAD+ = L-2-amino-3-oxobutanoate + NADH + H+
Class: Oxidoreductases > Acting on the CH-OH group of donors > With NAD+ or NADP+ as acceptor
Synonyms: CLOST_1621, L-ThrDH, L-threonine dehydrogenase, More, orf382, TDG, TDH, Thr dehydrogenase, ThrDH, threonine 3-dehydrogenase, threonine dehydrogenase
BRENDA pathways: acetoin degradation; ethanol fermentation; threonine metabolism
KEGG pathways: Biosynthesis of secondary metabolites; Butanoate metabolism; Fatty acid degradation; Glycine, serine and threonine metabolism; Glycolysis / Gluconeogenesis; Microbial metabolism in diverse environments; Pyruvate metabolism
MetaCyc pathways: L-threonine degradation II; L-threonine degradation III (to methylglyoxal); acetaldehyde biosynthesis I; acetylene degradation (anaerobic); aminopropanol phosphate biosynthesis II; butanol and isobutanol biosynthesis (engineered); ethanol degradation I; ethanol degradation II; ethanolamine utilization; heterolactic fermentation; mixed acid fermentation; pyruvate fermentation to (R)-acetoin I; pyruvate fermentation to butanol I; pyruvate fermentation to butanol II (engineered); pyruvate fermentation to ethanol I; pyruvate fermentation to ethanol II; pyruvate fermentation to ethanol III; superpathway of fermentation (Chlamydomonas reinhardtii)

Yuan, J.H.; austic, R.E. Characterization of hepatic L-threonine dehydrogenase of chicken (2001), Comp. Biochem. Physiol. B, 130, 65-73.
Organisms: Gallus gallus
Natural substrates and products: L-threonine + NAD+ -> (2S)-2-amino-3-oxobutanoate + NADH + H+
Cofactors: NAD+
KM: 0.19 mM for NAD+; 5.38 mM for L-threonine
Specific activity: 18920 µmol/min/mg
Source tissue: liver
Subunits: dimer (2 * 36000, SDS-PAGE)
Molecular weight: 36000 Da (2 * 36000, SDS-PAGE); 74000 Da (gel filtration)
Purification: DEAE-cellulose, hydrophobic interaction chromatography, Affi-Gel Blue, Matrex Red A

Johnson, A.R.; Chen, Y.W.; Dekker, E.E. Investigation of a catalytic zinc binding site in Escherichia coli L-threonine dehydrogenase by site-directed mutagenesis of cysteine-38 (1998), Arch. Biochem. Biophys., 358, 211-221.
Organisms: Escherichia coli K-12
Natural substrates and products: L-threonine + NAD+ <=> (2S)-2-amino-3-oxobutanoate + NADH + H+
Substrates and products: DL-2-amino-3-hydroxypentanoate + NAD+ -> L-2-amino-3-oxopentanoate + NADH; DL-threo-beta-phenylserine + NAD+ -> DL-2-amino-3-phenyl-3-oxopropionate + NADH; L-serine + NAD+ -> L-2-amino-3-oxopropionate + NADH + H+; L-threonine amide + NAD+ -> L-2-amino-3-oxobutyramide + NADH; L-threonine methyl ester + NAD+ -> L-2-amino-3-oxobutanoate methyl ester + NADH
Cofactors: NAD+
Metals and ions: Cd2+ (preincubation with 0.07 or 5 mM leads to 3fold increase of C38D mutant enzyme activity, 0.5 mM, 6.5fold increase of wild-type enzyme activity, substrate L-threonine); Co2+ (5 mM, 6fold increase of C38D mutant enzyme activity); Mn2+ (preincubation with 1 mM, 3.5fold increase of L-threonine oxidation); Zn2+ (5 mM, 60fold increase of C38D mutant enzyme activity, Zn2+ stimulated activity decreases to 10% when 1 mM Mn2+ is added, no increase in activity for wild-type enzyme)
Inhibitors (-): Hg2+ (0.5 mM, 100% inhibition of wild-type and C38D mutant enzyme); Mn2+ (preincubation with 1 mM, 47% inhibition of L-threonine amide oxidation, 73% inhibition of L-threonine methyl ester oxidation, 59% inhibition of L-serine oxidation, 48% inhibition of D,L-threo-beta-phenylserine oxidation)
KM: 0.75 mM for NAD+ (C38D mutant)
Specific activity: 0.1 µmol/min/mg (C38D mutant, incubated with 1 mM Mn2+ 15 min before assay); 0.2 µmol/min/mg (C38D mutant); 0.6 µmol/min/mg (C38D mutant, incubated with 0.07 or 5 mM Cd2+ 15 min before assay); 1.2 µmol/min/mg (C38D mutant, incubated with 5 mM Co2+ 15 min before assay); 2 µmol/min/mg (C38D mutant, incubated with 5 mM Zn2+ and 1 mM Mn2+ 15 min before assay); 10.2 µmol/min/mg (C38D mutant, incubated with 5 mM Zn2+ and 0.07 mM Cd2+ 15 min before assay); 11.4 µmol/min/mg (C38D mutant, incubated with 5 mM Zn2+ 15 min before assay)
Variants: C38D (site-directed mutagenesis); C38S (site-directed mutagenesis, catalytically inactive mutant, C38 is located in an activating divalent metal-ion binding site)
Molecular weight: 149000 Da (non-denaturing PAGE, wild-type and C38D mutant)
pH optimum: 7 (C38D mutant enzyme); 8.4 (C38D mutant enzyme, stimulated with 5 mM Zn2+); 10.1 (wild-type enzyme)
Purification: treatment of cell extract at 60°C, DEAE-Sephadex, Mn2+ activation, Blue 2-Sepharose CL-6B, C38D mutant was purified without Mn2+ activation

Marcus, J.P.; Dekker, E.E. Identification of a second active site residue in Escherichia coli L-threonine dehydrogenase: methylation of histidin-90 with methyl p-nitrobenzenesulfonate (1995), Arch. Biochem. Biophys., 316, 413-420.
Organisms: Escherichia coli K-12
Natural substrates and products: L-threonine + NAD+ -> (2S)-2-amino-3-oxobutanoate + NADH + H+
Cofactors: NAD+
Inhibitors (-): methyl p-nitrobenzenesulfonate (2 mM, 40% inhibition within 80 min, 65% protection with 250 mM L-threonine, 64% with 250 mM L-threonine methyl ester, 58% with 250 mM L-threonine amide)
KM: 0.0164 mM for NAD+; 0.7 mM for L-threonine

Chen, Y.W.; Dekker, E.E.; Somerville, R.L. Functional analysis of E. coli threonine dehydrogenase by means of mutant isolation and characterization (1995), Biochim. Biophys. Acta, 1253, 208-214.
Organisms: Escherichia coli K-12
Natural substrates and products: L-threonine + NAD+ -> (2S)-2-amino-3-oxobutanoate + NADH + H+
Cofactors: NAD+
Metals and ions: Zn2+ (enzyme contains 1 Zn2+ atom per subunit)
Variants: C38S (1 cysteine residue per subunit is essential for catalytic activity and Mn2+ binding)
pH optimum: 10.3

Kao, Y.C.; Davis, L. Purification and structural characterization of porcine L-threonine dehydrogenase (1994), Protein Expr. Purif., 5, 423-431.
Organisms: Sus scrofa
Natural substrates and products: L-threonine + NAD+ -> (2S)-2-amino-3-oxobutanoate + NADH + H+
Cofactors: NAD+
Specific activity: 380 µmol/min/mg
Source tissue: liver
Subunits: dimer (2 * 37000, SDS-PAGE)
Molecular weight: 37000 Da (2 * 37000, SDS-PAGE); 73000 Da (gel filtration)
Purification: DEAE Sepharose FF, Affi-Gel blue, Sephacryl S-200, Matrix Gel red A, Matrix gel Green A

Marcus, J.P.; Dekker, E.E. Threonine formation via the coupled activity of 2-amino-3-ketobutyrate coenzyme A lyase and threonine dehydrogenase (1993), J. Bacteriol., 175, 6505-6511.
Organisms: Escherichia coli K-12
Natural substrates and products: L-threonine + NAD+ -> (2S)-2-amino-3-oxobutanoate + NADH + H+
Cofactors: NAD+
Inhibitors (-): NAD+ (competitive inhibition of L-2-amino-3-oxobutanoate reduction)

Pagani, R.; Leoncini, R.; Righi, S.; Guerranti, R.; Lazzerretti, L.; Marinello, E. Mitochondrial L-threonine dehydrogenase (1992), Biochem. Soc. Trans., 20, 379.
Organisms: Rattus norvegicus
Natural substrates and products: L-threonine + NAD+ -> (2S)-2-amino-3-oxobutanoate + NADH + H+
Cofactors: NAD+
Specific activity: 0.029 µmol/min/mg (partially purified enzyme)
Source tissue: liver
Purification: hydroxyapatite

Pagani, R.; Guerranti, R.; Right, S.; Leoncini, R.; Vannoni, D.; Marinello, E. Rat liver L-threonine dehydrogenase (1991), Biochem. Soc. Trans., 20, 24.
Organisms: Bos taurus, Rattus norvegicus
Natural substrates and products: L-threonine + NAD+ -> (2S)-2-amino-3-oxobutanoate + NADH + H+ [Rattus norvegicus, Bos taurus]
Cofactors: NAD+ [Rattus norvegicus, Bos taurus]
Specific activity: 0.032 µmol/min/mg (enzyme activity in mitochondrial extracts prepared from fresh mitochondria) [Rattus norvegicus]; 0.055 µmol/min/mg (enzyme activity in mitochondrial extracts) [Bos taurus]; 0.062 µmol/min/mg (enzyme activity in mitochondrial extracts after freezing the mitochondria for 2 weeks at -20°C) [Rattus norvegicus]
Source tissue: liver [Rattus norvegicus, Bos taurus]
pH optimum: 7.8 (crude enzyme extracts from mitochondria) [Rattus norvegicus]; 9 (crude enzyme extracts from mitochondria frozen for 14 days and dialyzed) [Rattus norvegicus]

Epperly, B.R.; Dekker, E.E. L-Threonine dehydrogenase from Escherichia coli (1991), J. Biol. Chem., 266, 6086-6092.
Organisms: Escherichia coli K-12
Natural substrates and products: L-threonine + NAD+ -> (2S)-2-amino-3-oxobutanoate + NADH + H+
Cofactors: NAD+
Metals and ions: Zn2+ (enzyme contains 1 Zn2+ atom per subunit); Zn2+ (exchange of Zn2+ with Co2+ or Cd2+ does not change the specific activity of the enzyme)
Inhibitors (-): 1,10-phenanthroline (1.26 mM, 41% inhibition after 1 h, 82% inhibition after 2 h, no change in remaining activity after removal of 1,10-phenanthroline); dipicolinic acid (40 mM, 99% inhibition after 1 h, complete loss of enzyme-bound Zn2+); EDTA (50 mM, 99% inhibition after 1 h, complete loss of enzyme-bound Zn2+); iodoacetate (iodoacetate reacts with 1 sulfhydryl group per subunit of the enzyme, enzyme retains 15% of its initial activity)

Craig, P.A.; Dekker, E.E. The sulfhydryl content of L-threonine dehydrogenase from Escherichia coli K-12: relation to catalytic activity and Mn2+ activation (1990), Biochim. Biophys. Acta, 1037, 30-38.
Organisms: Escherichia coli K-12
Natural substrates and products: L-threonine + NAD+ -> (2S)-2-amino-3-oxobutanoate + NADH + H+
Cofactors: NAD+
Metals and ions: Cd2+ (activation is not thiol-dependent)
Inhibitors (-): iodoacetamide (3.2 mM, 10% inhibition); iodoacetate (15% protection against inhibition with 5 mM NAD+, 30% with 5 mM L-threonine, 60-70% protection in the presence of both NAD+ and L-threonine, inactivation occurs more rapidly in the presence of Cd2+; enzyme contains 6 half-cystine residues per subunit, 2 disulfide bonds and 4 sulfhydryl groups); methylmethanethiosulfonate (0.4 mM, 350fold molar excess over enzyme sulfhydryl groups leads to complete inactivation); p-mercuribenzoate (10fold excess leads to immidiate inactivation); thionitrobenzoate (40fold molar excess, gradual 99% loss of enzyme activity)

Aronson, B.D.; Somerville, R.L.; Epperly, B.R.; Dekker, E.E. The primary structure of Escherichia coli L-threonine dehydrogenase (1989), J. Biol. Chem., 264, 5226-5232.
Organisms: Escherichia coli K-12
Natural substrates and products: L-threonine + NAD+ -> (2S)-2-amino-3-oxobutanoate + NADH + H+
Cofactors: NAD+
Cloning: cloned as a 3562-base pair EcoRI fragment

Craig, P.A.; Dekker, E.E. Cd2+ activation of L-threonine dehydrogenase from Escherichia coli K-12 (1988), Biochim. Biophys. Acta, 957, 222-229.
Organisms: Escherichia coli K-12
Natural substrates and products: L-threonine + NAD+ -> (2S)-2-amino-3-oxobutanoate + NADH + H+
Cofactors: NAD+
Metals and ions: Cd2+ (activity of metal-ion free enzyme increases 10fold)
KM: 0.11 mM for NAD+ (metal-ion free enzyme); 0.18 mM for NAD+ (enzyme activated with 0.07 mM Cd2+); 0.6 mM for NAD+ (enzyme activated with 0.25 mM Mn2+); 1.1 mM for L-threonine (metal-ion free enzyme); 8.2 mM for L-threonine (enzyme activated with 0.07 mM Cd2+); 211 mM for L-threonine (enzyme activated with 0.25 mM Mn2+)
Specific activity: 28.3 µmol/min/mg (metal-ion free enzyme); 243 µmol/min/mg (enzyme activated with 0.07 mM Cd2+); 685 µmol/min/mg (enzyme activated with 0.25 mM Mn2+)

Tressel, T.; Thompson, R.; Zieske, L.R.; Menendez, M.I.T.S.; Davis, L. Interaction between L-threonine dehydrogenase and aminoacetone synthetase and mechanism of aminoacetone production (1986), J. Biol. Chem., 261, 16428-16437.
Organisms: Sus scrofa
Reaction and mechanism: L-threonine + NAD+ = L-2-amino-3-oxobutanoate + NADH + H+ (it is suggested that the unstable L-2-amino-3-oxobutanoate spontaneousely decarboxylates to the stable aminoacetone, there is also some evidence that L-threonine is oxidatively decarboxylated by threonine dehydrogenase to produce aminoacetone)
Natural substrates and products: L-threonine + NAD+ -> (2S)-2-amino-3-oxobutanoate + NADH + H+
Substrates and products: L-allothreonine + NAD+ -> L-2-amino-3-oxobutanoate + NADH
Cofactors: NAD+
Inhibitors (-): aminoacetone (uncompetitive inhibition vs. NAD+ or L-threonine); HCO3- (noncompetitive inhibition vs. NAD+ or L-threonine); NADH (competitive inhibition vs. NAD+, noncompetitive vs. L-threonine)
KM: 1 mM for NAD+; 13 mM for L-threonine; 16 mM for L-allothreonine
kcat: 23.3 s-1 for L-threonine
Source tissue: liver

Craig, P.A.; Dekker, E.E. L-Threonine dehydrogenase from Escherichia coli K-12: thiol-dependent activation by Mn2+ (1986), Biochemistry, 25, 1870-1876.
Organisms: Escherichia coli K-12
Natural substrates and products: L-threonine + NAD+ -> (2S)-2-amino-3-oxobutanoate + NADH + H+
Cofactors: NAD+
Metals and ions: Cd2+ (0.064 or 3.2 mM, 6fold increase of L-threonine dehydrogenase activity); Mn2+ (0.064 or 3.2 mM, 4fold increase of L-threonine dehydrogenase activity, activation is dependent on the presence of a reduced thiol in all enzyme stock solutions and assay buffers, binding of 0.86 mol of Mn2+ per mol of enzyme subunit)
Inhibitors (-): Ag+ (0.064 mM, activity is completely blocked); Be2+ (3.2 mM, 20-50% inhibition); Cu2+ (3.2 mM, 20-50% inhibition); Hg2+ (0.064 mM, activity is completely blocked); Ni2+ (3.2 mM, 20-50% inhibition)
KM: 0.11 mM for NAD+ (demetallized enzyme); 0.6 mM for NAD+ (enzyme saturated with 0.25 mM Mn2+); 1.1 mM for L-threonine (demetallized enzyme); 221 mM for L-threonine (enzyme saturated with 0.25 mM Mn2+)
Specific activity: 8 µmol/min/mg (fully demetalized enzyme)

Ray, M.; Ray, S. L-Threonine dehydrogenase from goat liver (1985), J. Biol. Chem., 260, 5913-5918.
Organisms: Capra hircus
Protein: goat
Natural substrates and products: L-threonine + NAD+ -> (2S)-2-amino-3-oxobutanoate + NADH + H+
Cofactors: NAD+
Inhibitors (-): methylglyoxal (1.0 mM, 42% inhibition, 2 mM, 63% inhibition, methylglyoxal binds at an allosteric site of the enzyme)
KM: 1 mM for NAD+; 5.5 mM for L-threonine
Specific activity: 8.45 µmol/min/mg
Source tissue: liver
Subunits: monomer (1 * 89000, SDS-PAGE); tetramer (4 * 35000, SDS-PAGE)
Molecular weight: 35000 Da (4 * 35000, SDS-PAGE); 86000 Da (gel filtration); 89000 Da (1 * 89000, SDS-PAGE)
pH optimum: 8.2-8.8
pH range: 7.4-9
Purification: acid precipitation, ammonium sulfate, Sephadex G-100, Sephadex G-200

Boylan, S.A.; Dekker, E.E. L-threonine dehydrogenase (1981), J. Biol. Chem., 256, 1809-1815.
Organisms: Escherichia coli K-12
Natural substrates and products: L-threonine + NAD+ -> (2S)-2-amino-3-oxobutanoate + NADH + H+
Substrates and products: D-allothreonine + NAD+ -> D-2-amino-3-oxobutanoate + NADH; DL-2-amino-3-hydroxypentanoate + NAD+ -> L-2-amino-3-oxopentanoate + NADH; DL-2-amino-3-hydroxyvalerate + NAD+ -> DL-2-amino-3-oxovalerate + NADH; DL-allothreonine + NAD+ -> D-2-amino-3-oxobutanoate + NADH; DL-threo-beta-phenylserine + NAD+ -> DL-2-amino-3-phenyl-3-oxopropionate + NADH; L-serine + NAD+ -> L-2-amino-3-oxopropionate + NADH + H+; L-threonine amide + NAD+ -> L-2-amino-3-oxobutyramide + NADH; L-threonine methyl ester + NAD+ -> L-2-amino-3-oxobutanoate methyl ester + NADH
Cofactors: NAD+
Metals and ions: Mn2+ (0.064 mM, 1.6fold activation, 3.2 mM, 2.4fold activation)
Inhibitors (-): 5,5'-dithiobis-(2-nitrobenzoic acid) (0.25 mM, 90% inhibition, 67% activity is recovered after incubation with 1 mM, 2-mercaptoethanol or dithieothreitol for 15 min); Cu2+ (3.2 mM, 67% inhibition); N-ethylmaleimide (0.32 mM, 10 min, 37°C, 23% inhibition); Ni2+ (3.2 mM, 69% inhibition); p-mercuribenzoate (0.0013 mM, 75% inhibition, completely reversed within 20 min by addition of 0.02-0.2 mM 2-mercaptoethanol or dithiothreitol)
KM: 0.19 mM for NAD+; 1.43 mM for L-threonine
kcat: 135 s-1 for L-threonine
Specific activity: 34 µmol/min/mg
Molecular weight: 140000 Da (sucrose density and sedimentation equilibrium)
pH optimum: 10.3 (35% activity at pH 9.0, 6% activity at pH 11.0)

Aoyama, Y.; Motokawa, Y. L-Threonine dehydrogenase of chicken liver (1981), J. Biol. Chem., 256, 12367-12373.
Organisms: Gallus gallus
Natural substrates and products: L-threonine + NAD+ -> (2S)-2-amino-3-oxobutanoate + NADH + H+
Cofactors: NAD+
Inhibitors (-): adenosine-5'-diphosphoribose (competive inhibition vs. NAD+, noncompetitive inhibition vs. L-threonine); Cd2+ (0.05 and 1.0 mM, 90% inhibition); Cu2+ (0.05 and 1.0 mM, 90% inhibition); Mn2+ (1.0 mM, 40-50% inhibition); NADH (competitive inhibition vs. NAD+, noncompetitive vs. L-threonine); Ni2+ (1 mM, 40-50% inhibition); Zn2+ (0.05 and 1.0 mM, 90% inhibition)
KM: 0.98 mM for NAD+; 8.4 mM for L-threonine
Specific activity: 19 µmol/min/mg
Source tissue: liver
Subunits: monomer (1 * 88000, SDS-PAGE)
Molecular weight: 78000 Da (gel filtration); 88000 Da (density gradient)
pH optimum: 8.6-8.7 (30% activity at pH 7.5, 80% activity at pH 9.8)
Storage: -20°C, 14 mM 2-mercaptoethanol, 20% glycerol, at least 1 month, little loss of activity
Purification: DEAE-cellulose, ammonium sulfate, DEAE-cellulose, Blue dextran-Sepharose, Sephadex G-200, amylamine sepharose, Sephadex G-200

Boylan, S.A.; Dekker, E.E. L-Threonine dehydrogenase of Escherichia coli K-12 (1978), Biochem. Biophys. Res. Commun., 85, 190-197.
Organisms: Escherichia coli K-12
Natural substrates and products: L-threonine + NAD+ -> (2S)-2-amino-3-oxobutanoate + NADH + H+
Substrates and products: DL-2-amino-3-hydroxyvalerate + NAD+ -> DL-2-amino-3-oxovalerate + NADH; DL-threo-beta-phenylserine + NAD+ -> DL-2-amino-3-phenyl-3-oxopropionate + NADH; DL-threonine hydroxamate + NAD+ -> DL-2-amino-3-oxobutoxamate + NADH; L-serine + NAD+ -> L-2-amino-3-oxopropionate + NADH + H+; L-threonine amide + NAD+ -> L-2-amino-3-oxobutyramide + NADH; L-threonine methyl ester + NAD+ -> L-2-amino-3-oxobutanoate methyl ester + NADH
Cofactors: NAD+
KM: 0.19 mM for NAD+; 1.43 mM for L-threonine
Specific activity: 34 µmol/min/mg
Molecular weight: 140000 Da
pH optimum: 10.3
Storage: 4°C, 50 mM Tris-HCl, pH 8.4, 1 mM 2-mercaptoethanol, 2 months, no loss of activity

McGilvray, D.; Morris, J.G. L-Threonine dehydrogenase (Arthrobacter) (1971), Methods Enzymol., 17B, 580-584.
Organisms: Arthrobacter sp.
Natural substrates and products: L-threonine + NAD+ -> (2S)-2-amino-3-oxobutanoate + NADH + H+
Cofactors: NAD+
Metals and ions: Co2+ (restores enzyme activity after EDTA treatment); Mn2+ (restores enzyme activity after EDTA treatment); Zn2+ (restores enzyme activity after EDTA treatment)
Inhibitors (-): Ag+; EDTA; Hg2+; p-mercuribenzoate
KM: 0.14 mM for NAD+ (at pH 7.5); 10.5 mM for L-threonine (at pH 7.5)
Specific activity: 6.05 µmol/min/mg
pH optimum: 8.5-8.9
Stability: most stable in Tris-HCl, pH 8, purified preparations in phosphate buffers lose their activity overnight
Purification: protamine sulfate, Sephadex G-200, DEAE-cellulose

Green, M.L.; Elliott, W.H. The enzymatic formation of aminoacetone from threonine and its further metabolism (1964), biochem. J., 92, 537-548.
Organisms: Gallus gallus, Oryctolagus cuniculus, Rattus norvegicus, Staphylococcus aureus, Sus scrofa
Natural substrates and products: L-threonine + NAD+ -> (2S)-2-amino-3-oxobutanoate + NADH + H+ [Gallus gallus, Staphylococcus aureus, Rattus norvegicus, Sus scrofa, Oryctolagus cuniculus]
Cofactors: NAD+ [Gallus gallus, Staphylococcus aureus, Rattus norvegicus, Sus scrofa, Oryctolagus cuniculus]
KM: 0.047 mM for NAD+ [Staphylococcus aureus]; 8.7 mM for L-threonine [Staphylococcus aureus]
Specific activity: 3.28 µmol/min/mg [Staphylococcus aureus]
Source tissue: brain [Rattus norvegicus]; heart [Rattus norvegicus]; kidney [Rattus norvegicus]; liver [Gallus gallus, Rattus norvegicus, Sus scrofa, Oryctolagus cuniculus]
pH optimum: 8.4-8.5 [Staphylococcus aureus]
Thermal stability: 25-35 °C (85% inactivation after 2 min at 35°C, 10% inactivation at 35°C in the presence of 80 mM KCl) [Staphylococcus aureus]
Purification: MnCl2, ammonium sulfate, calcium phosphate gel, protamine sulfate, DEAE-cellulose, 7fold purification [Staphylococcus aureus]

Hartshorne, D.; Greenberg, D.M. Studies on liver threonine dehydrogenase (1964), Arch. Biochem. Biophys., 105, 173-178.
Organisms: Lithobates catesbeianus
Natural substrates and products: L-threonine + NAD+ -> (2S)-2-amino-3-oxobutanoate + NADH + H+
Cofactors: NAD+
Inhibitors (-): Hg2+ (0.25 mM, complete inhibition, 0.05 mM, 95% inhibition); iodoacetamide (30 mM, 15% inhibition); Iodosobenzoic acid (0.3 mM, 17% inhibition); p-chloromercuribenzoate (complete inhibition)
KM: 0.24 mM for NAD+; 6.1 mM for L-threonine
Specific activity: 339 µmol/min/mg
Source tissue: liver
pH optimum: 7.8
Purification: ammonium sulfate, DEAE-cellulose, 7fold purification

Akagi, S.; Sato, K.; Ohmori, S. Threonine metabolism in Japanese quail liver (2004), Amino Acids, 26, 235-242.
Organisms: Coturnix japonica, Rattus norvegicus
Protein: Japanese quail, fed a standard or threonine-rich diet or fasted for three days [Coturnix japonica]; male Wistar albino, fed a standard diet or fasted for three days [Rattus norvegicus]
Specific activity: specific activity in animals fed a standard diet is 11times higher than in the liver of rats fed a standard diet. Enzyme activities in the livers of fasting and threonine-rich diet groups are three and two times higher than in the group fed with standard diet [Coturnix japonica]; specific activity in Japanese quail fed a standard diet is 11times higher than in the liver of rats fed a standard diet. Enzyme activities in the livers of fasting groups are the same level as in the group fed with standard diet [Rattus norvegicus]
Source tissue: liver [Rattus norvegicus, Coturnix japonica]

Edgar, A.J. Molecular cloning and tissue distribution of mammalian L-threonine 3-dehydrogenases (2002), BMC Biochem., 3, 19.
Organisms: Mus musculus, Sus scrofa
Protein: Tdh (Q8K3F7) [Mus musculus]; TDH (Q8MIR0) [Sus scrofa]
Cofactors: NAD+ (amino terminal NAD+ binding domain) [Mus musculus]; NAD+ (aminoterminal NAD+ binding domain) [Sus scrofa]
Source tissue: brain [Mus musculus]; heart [Mus musculus]; kidney [Mus musculus]; liver (most abundant) [Mus musculus]; lung [Mus musculus]; skeletal muscle [Mus musculus]; spleen [Mus musculus]; testis [Mus musculus]
Post-translational modification: proteolytic modification (pro-protein is cleaved to produce a 36000 Da mature enzyme) [Sus scrofa]
Subunits: x * 41500, deduced from gene sequence, aminoterminal mitochondrial targeting sequence [Mus musculus]; x * 41500, pro-protein, x * 36000, mature enzyme, deduced from gene sequence, aminoterminal mitochondrial targeting sequence [Sus scrofa]
Molecular weight: 36000 Da (x * 41500, pro-protein, x * 36000, mature enzyme, deduced from gene sequence, aminoterminal mitochondrial targeting sequence) [Sus scrofa]; 41500 Da (x * 41500, deduced from gene sequence, aminoterminal mitochondrial targeting sequence) [Mus musculus]; 41500 Da (x * 41500, pro-protein, x * 36000, mature enzyme, deduced from gene sequence, aminoterminal mitochondrial targeting sequence) [Sus scrofa]
pI: 6.9 (predicted from gene sequence) [Mus musculus, Sus scrofa]

Edgar, A.J. The human L-threonine 3-dehydrogenase gene is an expressed pseudogene (2002), BMC Genet., 3, 18.
Organisms: Homo sapiens
Variants: all individuals examined contain at least two mutations that on translation would generate truncated proteins that would be non-functional since they have lost the splicing acceptor site preceding exon 6 and codon Arg214 is mutated to a stop codon. Therefore the gene is an expressed pseudogene

Kazuoka, T.; Takigawa, S.; Arakawa, N.; Hizukuri, Y.; Muraoka, I.; Oikawa, T.; Soda, K. Novel psychrophilic and thermolabile L-threonine dehydrogenase from psychrophilic Cytophaga sp. strain KUC-1 (2003), J. Bacteriol., 185, 4483-4489.
Organisms: Cytophaga sp., Cytophaga sp. KUC-1
Protein: ltd (Q8KZM4) [Cytophaga sp., Cytophaga sp. KUC-1]
Reaction and mechanism: L-threonine + NAD+ = L-2-amino-3-oxobutanoate + NADH + H+ (ordered bi-bi mechanism, NAD+ binds prior to L-threonine) [Cytophaga sp.]
Substrates and products: DL-threo-3-hydroxynorvaline + NAD+ -> ? + NADH (31% the rate of L-threonine) [Cytophaga sp., Cytophaga sp. KUC-1]; L-threonine + 3-acetyl-pyridine adenine dinucleotide -> L-2-amino-3-oxobutanoate + ? (60.6% the rate of NAD+) [Cytophaga sp., Cytophaga sp. KUC-1]; L-threonine + 3-pyridinealdehyde adenine dinucleotide -> L-2-amino-3-oxobutanoate + ? (7.2% the rate of NAD+) [Cytophaga sp., Cytophaga sp. KUC-1]; L-threonine + NAD+ -> (2S)-2-amino-3-oxobutanoate + NADH + H+ [Cytophaga sp., Cytophaga sp. KUC-1]; L-threonine + nicotinamide guanine dinucleotide -> L-2-amino-3-oxobutanoate + ? (5.1% the rate of NAD+) [Cytophaga sp.]; L-threonine + thionicotinamide-NAD+ -> L-2-amino-3-oxobutanoate + ? (5.1% the rate of NAD+) [Cytophaga sp.]; specific for L-form of threonine, no substrate: NADP, nicotinic acid adenine dinucleotide, alpha-NAD, nicotinamide hypoxanthine dinucleotide [Cytophaga sp., Cytophaga sp. KUC-1]
Cofactors: 3-acetyl-pyridine adenine dinucleotide [Cytophaga sp.]; nicotinamide guanine dinucleotide [Cytophaga sp.]; thionicotinamide-NAD+ [Cytophaga sp.]
Inhibitors (-): adenosine-5'-diphosphoribose [Cytophaga sp.]; CuCl2 (1 mM, 100% inhibition) [Cytophaga sp.]; HgCl2 (10 mM, 100% inhibition) [Cytophaga sp.]; monoiodoacetate (10 mM, 100% inhibition) [Cytophaga sp.]; N-ethylmaleimide (10 mM, 48% inhibition) [Cytophaga sp.]; NADH (competitive to NAD+, noncompetitive to L-threonine) [Cytophaga sp.]; p-chloromercuribenzoic acid (10 mM, 44% inhibition) [Cytophaga sp.]; pyruvate (competitive to L-threonine) [Cytophaga sp.]; ZnCl2 (1 mM, 72% inhibition) [Cytophaga sp.]
Ki: 0.37 mM for adenosine-5'-diphosphoribose (substrate NAD+, pH 9.0, 30°C) [Cytophaga sp.]; 1.42 mM for adenosine-5'-diphosphoribose (substrate L-threonine, pH 9.0, 30°C) [Cytophaga sp.]; 23.2 mM for pyruvate (substrate L-threonine, pH 9.0, 30°C) [Cytophaga sp.]; 50.7 mM for pyruvate (substrate NAD+, pH 9.0, 30°C) [Cytophaga sp.]
KM: 3.56 mM for L-threonine (pH 9.0, 20°C) [Cytophaga sp.]; 3.81 mM for L-threonine (pH 9.0, 10°C) [Cytophaga sp.]; 5.96 mM for L-threonine (pH 9.0, 30°C) [Cytophaga sp.]; 11.2 mM for L-threonine (pH 9.0, 40°C) [Cytophaga sp.]; 19.5 mM for L-threonine (pH 9.0, 50°C) [Cytophaga sp.]
Specific activity: 91.4 µmol/min/mg (pH 9.0, 10°C) [Cytophaga sp.]; 156 µmol/min/mg (pH 9.0, 20°C) [Cytophaga sp.]; 284 µmol/min/mg (pH 9.0, 30°C) [Cytophaga sp.]; 611 µmol/min/mg (pH 9.0, 50°C) [Cytophaga sp.]; 722 µmol/min/mg (pH 9.0, 40°C) [Cytophaga sp.]
Subunits: homotetramer (4 * 35000, SDS-PAGE) [Cytophaga sp.]
Molecular weight: 35000 Da (4 * 35000, SDS-PAGE) [Cytophaga sp.]; 139000 Da (gel filtration) [Cytophaga sp.]
pH optimum: 9.5 [Cytophaga sp.]
pH range: 8.5 (74% of maximum activity) [Cytophaga sp.]; 10.5 (31% of maximum activity) [Cytophaga sp.]
Temperature optimum: 45 °C [Cytophaga sp.]
Temperature range: 10-30 °C (60 min, more than 90% residual activity) [Cytophaga sp.]
Thermal stability: 40 °C (half-life 160 min) [Cytophaga sp.]; 45 °C (half-life 14 min) [Cytophaga sp.]; 50 °C (rapid inactivation) [Cytophaga sp.]
Storage: -20°C, 10 mM potassium phosphate, pH 7.0, 30% sucrose, 0.1 mM NAD+, 5 mM L-threonine, several months, no loss of activity [Cytophaga sp.]

Higashi, N.; Matsuura, T.; Nakagawa, A.; Ishikawa, K. Crystallization and preliminary X-ray analysis of hyperthermophilic L-threonine dehydrogenase from the archaeon Pyrococcus horikoshii (2005), Acta crystallogr. Sect. F, 61, 432-434.
Organisms: Pyrococcus horikoshii
Substrates and products: the enzyme is an NAD+-dependent zinc-containing medium-chain enzyme
Cofactors: NAD+ (dependent on)
Metals and ions: Zn2+ (required)
Subunits: x * 37700, recombinant enzyme, SDS-PAGE
Molecular weight: 37700 Da (x * 37700, recombinant enzyme, SDS-PAGE)
Temperature optimum: hyperthermophilic enzyme
Crystal structure: purified recombinant enzyme, hanging drop vapour diffusion method, 4°C, 10 mg/ml protein in 50 mM Tris-HCl, pH 7.5, 0.0015 ml of protein and reservoir solution are mixed, the reservoir solution contains 0.2 M NaCl, 0.1 M HEPES, pH 7.5, and 40% v/v PEG 400, 5 days, X-ray diffraction structure determination and preliminary analysis at 2.2 A resolution
Cloning: orf PH0655, expression in Escherichia coli
Purification: recombinant enzyme from Escherichia coli
Names used: L-threonine dehydrogenase; TDH

Le Floch, N.; Seve, B. Catabolism through the threonine dehydrogenase pathway does not account for the high first-pass extraction rate of dietary threonine by the portal drained viscera in pigs (2005), Br. J. Nutr., 93, 447-456.
Organisms: Sus scrofa
Natural substrates and products: L-threonine + NAD+ -> (2S)-2-amino-3-oxobutanoate + NADH + H+ (catabolism through the threonine dehydrogenase pathway does not account for the high first-pass extraction rate of dietary threonine by the portal drained viscera in pigs, overview)
Substrates and products: L-threonine + NAD+ -> (2S)-2-amino-3-oxobutanoate + NADH + H+
Cofactors: NAD+
Specific activity: threonine sequestration in the portal drained viscera and liver, threonine flux, overview
Source tissue: liver; no activity in intestine; pancreas; splanchnic tissue (extensive threonine utilization); viscus (portal drained viscera, PDV)
Names used: threonine dehydrogenase

Shimizu, Y.; Sakuraba, H.; Kawakami, R.; Goda, S.; Kawarabayasi, Y.; Ohshima, T. L-Threonine dehydrogenase from the hyperthermophilic archaeon Pyrococcus horikoshii OT3: gene cloning and enzymatic characterization (2005), Extremophiles, 9, 317-324.
Organisms: Pyrococcus horikoshii, Pyrococcus horikoshii OT-3
Protein: strain OT3 [Pyrococcus horikoshii, Pyrococcus horikoshii OT-3]
Reaction and mechanism: L-threonine + NAD+ = L-2-amino-3-oxobutanoate + NADH + H+ (reaction mechanism, random bi bi kinetic mechanism) [Pyrococcus horikoshii]
Natural substrates and products: L-threonine + NAD+ -> (2S)-2-amino-3-oxobutanoate + NADH + H+ [Pyrococcus horikoshii, Pyrococcus horikoshii OT-3]
Substrates and products: DL-threo-3-phenylserine + NAD+ -> ? + NADH (53% of the activity with L-threonine) [Pyrococcus horikoshii, Pyrococcus horikoshii OT-3]; L-serine + NAD+ -> ? + NADH (21% of the activity with L-threonine) [Pyrococcus horikoshii, Pyrococcus horikoshii OT-3]; L-threonine + NAD+ -> (2S)-2-amino-3-oxobutanoate + NADH + H+ (stereospecificity, overview) [Pyrococcus horikoshii, Pyrococcus horikoshii OT-3]; substrate specificity, overview [Pyrococcus horikoshii, Pyrococcus horikoshii OT-3]
Cofactors: NAD+ [Pyrococcus horikoshii]
Metals and ions: Co2+ (can replace Zn2+ with 35% of the activity with Zn2+) [Pyrococcus horikoshii]; Mn2+ (can replace Zn2+ with 77% of the activity with Zn2+) [Pyrococcus horikoshii]; Zn2+ (required) [Pyrococcus horikoshii]
Inhibitors (-): L-2-amino-3-oxobutyrate (competitive product inhibition by the unstable L-2-amino-3-oxobutyrate only in presence of NADH, which stabilizes) [Pyrococcus horikoshii]
Specific activity: 3.43 µmol/min/mg (purified recombinant enzyme) [Pyrococcus horikoshii]
Subunits: tetramer (4 * 41200, recombinant enzyme, SDS-PAGE, 4 * 41815, sequence calculation) [Pyrococcus horikoshii]
Molecular weight: 41200 Da (4 * 41200, recombinant enzyme, SDS-PAGE, 4 * 41815, sequence calculation) [Pyrococcus horikoshii]; 41815 Da (4 * 41200, recombinant enzyme, SDS-PAGE, 4 * 41815, sequence calculation) [Pyrococcus horikoshii]; 192000 Da (recombinant enzyme, gel filtration) [Pyrococcus horikoshii]
pH optimum: 10 [Pyrococcus horikoshii]
pH range: 9.2-12 (22% of maximal activity at pH 9.2, 50% at pH 9.5, and 52% at pH 12.0) [Pyrococcus horikoshii]
Temperature optimum: 70 °C [Pyrococcus horikoshii]
Thermal stability: 80 °C (60 min, pH 7.0, over 90% remaining activity, purified recombinant enzyme) [Pyrococcus horikoshii]; 100 °C (30 min, pH 7.0, over 90% remaining activity, purified recombinant enzyme) [Pyrococcus horikoshii]; 105 °C (higher loss of activity above, purified recombinant enzyme) [Pyrococcus horikoshii]; 120 °C (20 min, inactivation, purified recombinant enzyme) [Pyrococcus horikoshii]
Cloning: orf PH0655, amino acid sequence determination and analysis, expression of His-tagged enzyme in Escherichia coli strain TOP10 [Pyrococcus horikoshii]
Purification: recombinant His-tagged enzyme from Escherichia coli strain TOP10 by nickel affinity chromatography [Pyrococcus horikoshii]
Names used: L-ThrDH [Pyrococcus horikoshii]; L-threonine dehydrogenase [Pyrococcus horikoshii]